MNXR136628: dehydrogenase

Reaction: NADH (MNXM10) + I3A (MNXM11850) = indole-3-acetaldehyde (MNXM518) + NAD(+) (MNXM8) + H2O (WATER)
Not balanced or not checked.
Compounds:
- NADH (MNXM10; chebi:57945), C21H27N7O14P2, charge -2, SMILES NC(=O)C1=CN([C@@H]2O[C@H](COP(=O)([O-])OP(=O)([O-])OC[C@H]3O[C@@H](N4C=NC5=C4N=CN=C5N)[C@H](O)[C@@H]3O)[C@@H](O)[C@H]2O)C=CC1
- I3A (MNXM11850; seedM:cpd16241)
- indole-3-acetaldehyde (MNXM518; chebi:18086), C10H9NO, charge 0, SMILES O=CCC1=CNC2=C1C=CC=C2
- NAD(+) (MNXM8; chebi:57540), C21H26N7O14P2, charge -1, SMILES NC(=O)C1=CC=C[N+]([C@@H]2O[C@H](COP(=O)([O-])OP(=O)([O-])OC[C@H]3O[C@@H](N4C=NC5=C4N=CN=C5N)[C@H](O)[C@@H]3O)[C@@H](O)[C@H]2O)=C1
- H2O (WATER; mnx:WATER), H2O, charge 0, SMILES [H]O[H]

The same reaction in each source database:
- ModelSEED rxn11350 (dehydrogenase; rll_598): H2O + NAD + Indoleacetaldehyde = NADH + H+ + I3A
